Organism: Mus musculus
Source: PhosphoSitePlus kinase-substrate dataset
Notation: residue and position, then seven residues on each side, with modifiable residues in lower case

Substrates (1):
- Ryr1 (ryanodine receptor 1, skeletal muscle): T4338 ALLWALVtRAGGAGA (in vivo, human kinase)

Kinase: Nek10 (NIMA (never in mitosis gene a)- related kinase 10)
